Negative regulation of cacineurin signaling enabled by kcnh2a Drer
GO-CAM causal activity model. Organism: Danio rerio.

Activities:
1. activity of kcnh2a [PMID 34061172]
   is causally upstream of or within negative regulation of calcineurin-mediated signaling [PMID 34061172]

Gene products: kcnh2a